# centromere protein T
KEGG ortholog K11512
Symbol: CENPT

[Diseases]
- Short stature and microcephaly with genital anomalies (H02607)

[Functional classification]
- KEGG Orthology (KO) > Brite Hierarchies > Protein families: genetic information processing > Chromosome and associated proteins
- Chromosome and associated proteins > Eukaryotic type > Centromeric chromatin formation proteins > Kinetochore proteins > Centromere proteins

[Genes in model organisms]
- Homo sapiens (human): CENPT
- Mus musculus (house mouse): Cenpt
- Rattus norvegicus (rat): Cenpt
- Danio rerio (zebrafish): cenpt

[References]
- Prendergast L et al. Premitotic assembly of human CENPs -T and -W switches centromeric chromatin to a mitotic state. PLoS Biol 9:e1001082 (2011) doi:10.1371/journal.pbio.1001082
